A lipid-related gene of Rattus norvegicus (LIPID MAPS Proteome Database).

Similarity: Belongs to the OSBP family
Similarity: Contains 1 PH domain
GO function: cholesterol binding (IEA)
GO process: lipid transport (IEA)
GO component: membrane (IEA)
Domains: Oxysterol-binding protein; Oxysterol-binding protein, conserved site; Pleckstrin homology domain; Pleckstrin homology-like domain

Together, these records describe Osbpl5, oxysterol binding protein-like 5 (Rattus norvegicus).